spirilloxanthin and 2,2'-diketo-spirilloxanthin biosynthesis

Organisms with evidence: Rubrivivax gelatinosus, Myxococcus xanthus, Neurospora crassa, Picosynechococcus sp. PCC 7002, Rhodobacter capsulatus
Source: MetaCyc

Reaction steps:
1. all-trans neurosporene + an oxidized unknown electron carrier => all-trans-lycopene + a reduced unknown electron carrier (RXN-12412)
   enzyme: neurosporene desaturase [Rubrivivax gelatinosus], encoded by crtI (Q9JP98)
   enzyme: neurosporene desaturase [Myxococcus xanthus], encoded by crtIb (Q02861)
   enzyme: all-trans-neurosporene desaturase [Neurospora crassa], encoded by al-1 (NCU00552)
2. all-trans-lycopene + H2O => rhodopin (EC 4.2.1.131; RXN-10643)
   enzyme: all-trans-lycopene hydratase [Rubrivivax gelatinosus], encoded by crtC (P95619)
   enzyme: lycopene-1',2'-hydratase [Synechococcus sp. PCC 7002], encoded by cruF (B1XHV0)
3. rhodopin + an oxidized unknown electron carrier => 3,4-didehydrorhodopin + a reduced unknown electron carrier (EC 1.3.99.27; RXN-11647)
   enzyme: 1-hydroxylycopene 3,4-desaturase [Rubrivivax gelatinosus], encoded by crtD (P95618)
4. S-adenosyl-L-methionine + 3,4-didehydrorhodopin => anhydrorhodovibrin + S-adenosyl-L-homocysteine + H+ (EC 2.1.1.-; RXN-11648)
   enzyme: 3,4-didehydrorhodopin O-methyltransferase [Rubrivivax gelatinosus], encoded by crtF (Q83YH7)
5. anhydrorhodovibrin + H2O => rhodovibrin (RXN-11649)
   enzyme: anhydrorhodovibrin hydratase [Rubrivivax gelatinosus], encoded by crtC (P95619)
6. rhodovibrin + an oxidized unknown electron carrier => hydroxyspirilloxanthin + a reduced unknown electron carrier (RXN-11650)
   enzyme: rhodovibrin 3',4'-desaturase [Rubrivivax gelatinosus], encoded by crtD (P95618)
7. S-adenosyl-L-methionine + hydroxyspirilloxanthin => spirilloxanthin + S-adenosyl-L-homocysteine + H+ (EC 2.1.1.-; RXN-11651)
   enzyme: hydroxyspirilloxanthin O-methyltransferase [Rubrivivax gelatinosus], encoded by crtF (Q83YH7)
8. spirilloxanthin + 2 oxygen + 4 reduced ferredoxin [iron-sulfur] cluster + 4 H+ => 2-oxospirilloxanthin + 4 oxidized ferredoxin [iron-sulfur] cluster + 3 H2O (EC 1.14.15.9; RXN-11652)
   enzyme: spirilloxanthin monooxygenase [Rhodobacter capsulatus], encoded by crtA (RCAP_rcc00678)
   enzyme: spirilloxanthin monooxygenase [Rubrivivax gelatinosus], encoded by crtA (Q83YH3)
9. 2-oxospirilloxanthin + 4 reduced ferredoxin [iron-sulfur] cluster + 2 oxygen + 4 H+ => 2,2'-dioxospirilloxanthin + 4 oxidized ferredoxin [iron-sulfur] cluster + 3 H2O (EC 1.14.15.9; RXN-11653)
   enzyme: 2-oxo-spirilloxanthin monooxygenase [Rhodobacter capsulatus], encoded by crtA (RCAP_rcc00678)
   enzyme: 2-keto-spirilloxanthin monooxygenase [Rubrivivax gelatinosus], encoded by crtA (Q83YH3)

Genes (8): crtI, crtIb, al-1, crtC, cruF, crtD, crtF, crtA

Identifier: PWY-6581
Pathway class: C40 Carotenoid Biosynthesis
Expected taxonomic range: Bacteria
Key reactions: lycopene-1',2'-hydratase
